Pathway figure: Paeoniae Radix Alba in the Treatment of Non-alcoholic Fatty Liver Disease Based on Sequential Metabolites Identification Approach, Network Pharmacology, and Binding Affinity Measurement
Paper: Mechanism of Paeoniae Radix Alba in the Treatment of Non-alcoholic Fatty Liver Disease Based on Sequential Metabolites Identification Approach, Network Pharmacology, and Binding Affinity Measurement. Zhiqiang Luo, et al. Front Nutr. 2021;8:677659. PMC8481579, F5
Automatic matches of the figure's words to Homo sapiens gene names (unchecked): INSR, INS, IRS1, TRAF2, IL6, LEP, LEPR

Caption: NAFLD signaling pathway influenced by major putative targets of PRA components.
